A biochemical reaction

## Equation
Heme + 3 [Reduced NADPH---hemoprotein reductase] + 3 Oxygen <=> Biliverdin + CO + Fe2+ + 3 [Oxidized NADPH---hemoprotein reductase] + 3 H2O

## Compounds
H2O (C00001, H2O)
Oxygen (C00007, O2)
Heme (C00032, C34H32FeN4O4)
CO (C00237, CO)
Biliverdin (C00500, C33H34N4O6)
[Reduced NADPH---hemoprotein reductase] (C03024)
[Oxidized NADPH---hemoprotein reductase] (C03161)
Fe2+ (C14818, Fe)

## Substrate-product pairs
Heme / Biliverdin (RC01270)

## Pathways
Porphyrin metabolism (map00860)
Metabolic pathways (map01100)
Biosynthesis of secondary metabolites (map01110)

This reaction is protoheme,NADPH---hemoprotein reductase:oxygen oxidoreductase (alpha-methene-oxidizing, hydroxylating).
KEGG reaction R00311

## Enzymes
1.14.99.4 progesterone monooxygenase (EC 1.14.14.18)

## Orthologs
heme oxygenase 1 (HMOX1, K00510): human HMOX1, HMOX2
heme oxygenase 2 (HMOX2, K21418): human HMOX2

## Comment
multi-step reaction

## Cross-references
RHEA: 21767
